Candidate Homo sapiens genes, from OCR of the figure and alias matching: FAS, ICA1, MAL, CIT

Caption: Scheme of metabolic pathways in BSF (a) and PCF (b) trypanosomes. Arrows indicate steps of glucose, proline, and threonine metabolism and glycerolipid biosynthesis; dashed arrows indicate steps for which no evidence of flux is available . Abbreviations: A, ATPase (a) or ATP synthase (b); AcCoA, acetyl-CoA; Cit, citrate, CoASH, coenzyme A; DHAP, dihydroxyacetone phosphate; FAS II, type II fatty acid biosynthesis pathway; GAP, glyceraldehyde 3-phosphate; G3P, glycerol 3-phosphate; GPDH, glycerol 3-phosphate dehydrogenase; KG, 2-ketoglutarate; Mal, malate; PEP, phosphoenolpyruvate; Pyr, pyruvate; Resp. Ch., respiratory chain; TCA, tricarboxylic acid cycle; UQ, ubiquinone. Enzymes are: 1, pyruvate dehydrogenase; 2, acetyl-CoA thioesterase; 3, acetate:succinate CoA-transferase; 4, succinyl-CoA synthetase; 5, F0F1-ATP synthase; 6, acetyl-CoA synthetase; TAO, trypanosome alternative oxidase; 7, threonine dehydrogenase; 8, proline dehydrogenase. Activities potentially stimulated by Ca2+ are indicated.
Paper: Essential regulation of cell bioenergetics in Trypanosoma brucei by the mitochondrial calcium uniporter. Guozhong Huang, et al. Nat Commun. 2013;4:2865-2865. PMC3868461, F7
Pathway figure: Essential regulation of cell bioenergetics in Trypanosoma brucei by the mitochondrial calcium uniporter
